GPSM2
Type: protein
Organism: Homo sapiens
Identifier: P81274
Protein name: G protein-signaling modulator 2

Curated causal relations that act on it:
1. PBK (Lymphokine-activated killer T-cell-originated protein kinase) up-regulates GPSM2 by phosphorylation at Thr457 (LKGKKYKtNSSTKVL).
  Evidence (PMID 20589935; Homo sapiens, breast cancer cell): We found that the 450th threonine (thr450) of lgn/gpsm2 was phosphorylated by the serine/threonine kinase pbk/topk during mitosis. Western blot analysis indicated the highest expression and the phosphorylated form of lgn/gpsm2 protein in g2/m phase.